# flupentixol
Type: synthetic organic, approved drug

Targets:
D1 receptor [DRD1] (antagonist; pKi 7.0-8.4; human; PMID 1826762, 7525564)
D2 receptor [DRD2] (antagonist; pKi 8.8; human; PMID 8301582)
D3 receptor [DRD3] (antagonist; pKi 9.0; human; PMID 8301582)
D5 receptor [DRD5] (antagonist; pKi 8.1; human; PMID 1826762)